A KEGG ortholog group

[Functional classification]
* KEGG Orthology (KO) > Not Included in Pathway or Brite > Unclassified: genetic information processing > Viral proteins

This ortholog is Poxviridae FEN1-like nuclease (Cop-G5R).
KEGG ortholog K27559
